Olfr449 (MGI:MGI:3030283)
Organism: Mus musculus
Type: Gene Ontology causal activity model

Annotated activities:
- Or6b1 acts causally upstream of or within G protein-coupled receptor signaling pathway [PMID 14611657]
- Or6b1 acts causally upstream of or within sensory perception of smell [PMID 14611657]
- Or6b1 has olfactory receptor activity [PMID 14611657]
Other statements:
- Or6b1 (located in membrane) [PMID 14611657]